Relations of Homo sapiens LINC00837 in Comparative Toxicogenomics Database, through Pathway Commons

LINC00837 is affected by Arsenic [PMID 27838757].